Organism: Chlorobium phaeobacteroides (strain BS1)

Sub-pathway: CTP from UDP
Step 2 of 2: CTP synthase, gene pyrG (Cphamn1_0127), UniProt B3EK39, EC 6.3.4.2
  UTP + L-glutamine + ATP + H2O = CTP + L-glutamate + ADP + phosphate + 2 H(+) [RHEA:26426]
  L-glutamine + H2O = L-glutamate + NH4(+) [RHEA:15889]
  UTP + NH4(+) + ATP = CTP + ADP + phosphate + 2 H(+) [RHEA:16597]
  Regulation: Allosterically activated by GTP, when glutamine is the substrate; GTP has no effect on the reaction when ammonia is the substrate. The allosteric effector GTP functions by stabilizing the protein conformation that binds the tetrahedral intermediate(s) formed during glutamine hydrolysis. Inhibited by the product CTP, via allosteric rather than competitive inhibition.
  Evidence for the pathway: by sequence model

Pathway: CTP biosynthesis via de novo pathway (pyrimidine metabolism) in Chlorobium phaeobacteroides (strain BS1).
